Pathway figure: The thiosemicarbazone Me2NNMe2 induces paraptosis by disrupting the ER thiol redox homeostasis based on protein disulfide isomerase inhibition.
Paper: The thiosemicarbazone Me2NNMe2 induces paraptosis by disrupting the ER thiol redox homeostasis based on protein disulfide isomerase inhibition. Sonja Hager, et al. Cell Death Dis. 2018 Nov;9(11):1052. PMC6189190, F5
Possible Homo sapiens genes, matched automatically to the figure's text: NES, GER, HT, MPI, ELK1, GRB2, SRF, NF1, FLNA, JUN, STS, TNF, TRAF2, FAS, DAXX, MAX, CD14, TAB2, TRAF6, ECSIT, TRADD

Caption: a GSEA from whole-genome gene expression data revealed significant enrichment of genes in the “MAPK signaling pathway” gene set in SW480 cells treated with 0.1 or 1 µM Me2NNMe2 compared to untreated cells. Normalized enrichment score (NES) and false discovery rate (FDR) are given. b Illustration of genes up- (red) or down-regulated (blue) in the KEGG-derived “MAPK signaling pathway” of Me2NNMe2 (1 µM)-treated compared to untreated SW480 cells using whole-genome gene expression data. c Western blot analysis of MEK1/2 and ERK1/2 as well as their phosphorylated protein levels in SW480 and HCT-116 cells treated with indicated concentrations of Triapine and Me2NNMe2 for 24 h. β-actin was used as a loading control
